microRNA: ath-miR859
Species: Arabidopsis thaliana
Database: miRTarBase

Repressed targets (1):
- AT5G36200, F-box and associated interaction domains-containing protein: Degradome (Functional MTI (Weak)), PMID 18542052
